Organism: Streptococcus mitis B6
Source: RegPrecise 3
Regulator type: RNA regulatory element
Size: 3 genes in 1 operons
Method: comparative genomics reconstruction; positions are relative to the first gene's start codon

Regulated operons:
Operon infC-rpmI-rplT
  Element: GAGAAAAGCAGAAGT... at -119 (score 66.6)
  infC (smi_0959): Translation initiation factor 3
  rpmI (smi_0960): LSU ribosomal protein L35p
  rplT (smi_0961): LSU ribosomal protein L20p

Regulon: L20_leader regulon
Biological process: Ribosome biogenesis
Regulator family: RF00558
Regulog: L20_leader - Streptococcaceae
